Organism: Homo sapiens

Complexes listed under this subunit:
1. [this subunit] x2 [PDB; PDB:3hbw]

Subunit: FGF13